Fuentealb2016 - Genome-scale metabolic reconstruction (iPF215) of Piscirickettsia salmonis LF-89 (BioModels MODEL1610250000): mantencion hidrolisis atp
Organism: Piscirickettsia salmonis
2 reactions.

reaction | equation | compartment | EC | gene rule | PMID
ATP phosphohydrolase (protein-secreting) | H2O (cpd00001_c0_c) + ATP → H+ (cpd00067_c0_c) + ADP (cpd00008_c0_c) + Phosphate (cpd00009_c0_c) | cytoplasm | 3.6.1.15, 3.6.1.3, 3.6.1.5 | - | - Closed in the default model.
rxn39_c0 | ADP (cpd00008_c0_c) → ADP (cpd00008_e0_c) | cytoplasm | - | - | -